Organism: Zygosaccharomyces rouxii (Yeast) (Saccharomyces rouxii)

Member: Phosphatidylethanolamine N-methyltransferase, gene CHO2 (ZYRO0G07260g), UniProt C5DZU3, EC 2.1.1.17
  a 1,2-diacyl-sn-glycero-3-phosphoethanolamine + S-adenosyl-L-methionine = a 1,2-diacyl-sn-glycero-3-phospho-N-methylethanolamine + S-adenosyl-L-homocysteine + H(+) [RHEA:11164]
  Location: Endoplasmic reticulum membrane; Multi-pass membrane protein
  Evidence for the pathway: by sequence model

Pathway: phosphatidylcholine biosynthesis (phospholipid metabolism) in Zygosaccharomyces rouxii (Yeast) (Saccharomyces rouxii).
